EC 1.5.3.27: 2-(methylaminoethyl)phosphonate oxidase

Reaction catalysed:
- 2-(methylaminoethyl)phosphonate + O2 + H2O = phosphonoacetaldehyde + methylamine + H2O2
Other names: N-methyl-(2-aminoethyl)phosphonate oxidase
Comments:
- Contaions FAD.
- The enzyme also acts, with lower efficiency, on 2-aminoethylphosphonate, generating phosphonoacetaldehyde and ammonia.
- The enzyme from Acinetobacter baumannii also transformed 2-(dimethylaminoethyl)phosphonate with appreciable efficiency, generating dimethylamine in place of methylamine.
Class: Oxidoreductases (EC 1.-.-.-) > Acting on the CH-NH group of donors (EC 1.5.-.-) > With oxygen as acceptor (EC 1.5.3.-)
Rhea reactions: (2-aminoethyl)phosphonate + O2 + H2O = phosphonoacetaldehyde + H2O2 + NH4(+) (RHEA:81235); 2-(methylaminoethyl)phosphonate + O2 + H2O = phosphonoacetaldehyde + methylamine + H2O2 (RHEA:81239); 2-(dimethylaminoethyl)phosphonate + O2 + H2O = phosphonoacetaldehyde + dimethylamine + H2O2 (RHEA:81243)
Cofactors recorded on its proteins: FAD (2)

Swiss-Prot proteins (2 in 2 organisms):
- Acinetobacter baumannii: pbfD (P0DY72)
- Mariniblastus fucicola: pbfD (A0A5B9PNB8)
